PIM3 (Homo sapiens): relations recorded in Comparative Toxicogenomics Database
Pathway Commons computed the links between genes from records about chemicals. Many just mean that two genes share a chemical or a treatment in the cited papers.

PIM3 has its expression controlled by TGFB1 [PMID 30165855].
PIM3 is affected by 17beta-estradiol [PMID 30165855]; 2,3,7,8-tetrachlorodibenzodioxine [PMID 20106945, 21215274, 21632981]; Delta(9)-tetrahydrocannabinol [PMID 29691375, 32103029]; N(alpha)-methyl-L-tryptophan [PMID 31054353]; Resveratrol [PMID 23557933]; S-(1,2-dichlorovinyl)-L-cysteine [PMID 35811015]; Silver [PMID 26014281]; Zinc deficiency [PMID 18593933]; all-trans-retinoic acid [PMID 33167477]; aristolochic acid A [PMID 33212167]; benzo[a]pyrene [PMID 27901495]; bisphenol A [PMID 30903817, 32145629]; cadmium atom [PMID 35301059]; copper(II) sulfate [PMID 19549813]; crocidolite asbestos [PMID 18687144, 24160326]; cyclosporin A [PMID 25562108, 27989131]; doxorubicin [PMID 29803840]; hydrogen peroxide [PMID 20044591]; leflunomide [PMID 28988120]; lipopolysaccharide [PMID 35811015]; methylmercury chloride [PMID 28001369]; nickel atom [PMID 23195993]; ozone [PMID 35430440]; silicon dioxide [PMID 25895662]; sunitinib [PMID 31533062].
PIM3 is affected by urethane [PMID 28818685]; valproic acid [PMID 25979313, 29154799].